# LexA - Rhodobacterales

Organism: Rhodobacterales
Source: RegPrecise 3
Regulator type: Transcription factor
Regulation mode: repressor
Genomes: Silicibacter TM1040 (9 genes); Sulfitobacter sp. EE-36 (12 genes); Roseovarius nubinhibens ISM (9 genes); Oceanicaulis alexandrii HTCC2633 (8 genes); Hyphomonas neptunium ATCC 15444 (9 genes); Silicibacter pomeroyi DSS-3 (8 genes); Oceanicola batsensis HTCC2597 (10 genes); Rhodobacter sphaeroides 2.4.1 (10 genes); Jannaschia sp. CCS1 (12 genes); Loktanella vestfoldensis SKA53 (11 genes); Oceanicola granulosus HTCC2516 (10 genes); Roseobacter sp. MED193 (14 genes); Roseovarius sp. 217 (11 genes); Rhodobacterales bacterium HTCC2654 (11 genes); Paracoccus denitrificans PD1222 (12 genes)
Most common sites: ACACAAAACGGGAAC, GAACAAGAGGCGAAC, GTTCGCGTTTCGTGC, GTTCACCTATTGTTC, GAACAAAACGTGAAT, GAACATACCCTGAAC

Regulated gene orthologs, most conserved first:
- uvrA (Excinuclease ABC subunit A): 15 of 15 genomes (TM1040_1098, EE36_13533, ISM_10865, OA2633_04146, HNE_2765, SPO2218, OB2597_01212, RSP_2966, Jann_1723, SKA53_02831, OG2516_01124, MED193_03447, ROS217_19127, RB2654_04776, Pden_2252)
- recA (Recombinase A): 15 of 15 genomes (TM1040_1230, EE36_14243, ISM_14955, OA2633_04776, HNE_2742, SPO2034, OB2597_01672, RSP_0452, Jann_1986, SKA53_03339, OG2516_04603, MED193_04366, ROS217_20887, RB2654_03904, Pden_0597)
- ruvC (Crossover junction endodeoxyribonuclease RuvC (EC 3.1.22.4)): 14 of 15 genomes (TM1040_2373, EE36_09705, ISM_03450, OA2633_07399, SPO3117, OB2597_15620, RSP_0556, Jann_0964, SKA53_08611, OG2516_07702, MED193_09210, ROS217_22507, RB2654_05712, Pden_0696)
- ruvA (Holliday junction DNA helicase RuvA): 14 of 15 genomes (TM1040_2372, EE36_09710, ISM_03445, OA2633_07394, SPO3116, OB2597_15625, RSP_0555, Jann_0965, SKA53_08606, OG2516_07697, MED193_09205, ROS217_22502, RB2654_05707, Pden_0695)
- ruvB (Holliday junction DNA helicase RuvB): 14 of 15 genomes (TM1040_2371, EE36_09715, ISM_03440, OA2633_07389, SPO3115, OB2597_15630, RSP_0553, Jann_0966, SKA53_08601, OG2516_07692, MED193_09195, ROS217_22497, RB2654_05702, Pden_0693)
- lexA (SOS-response repressor and protease LexA (EC 3.4.21.88)): 13 of 15 genomes (TM1040_1135, EE36_16202, ISM_14765, OA2633_02671, SPO2154, OB2597_01402, Jann_1874, SKA53_02996, OG2516_03218, MED193_03687, ROS217_21392, RB2654_04726, Pden_2142)
- PF04055 (Radical SAM domain protein): 13 of 15 genomes (TM1040_1469, EE36_15677, ISM_13455, OA2633_14191, HNE_1903, OB2597_03227, RSP_2123, Jann_2549, OG2516_06172, MED193_22781, ROS217_19572, RB2654_02045, Pden_3951)
- PF06319 (Transcription elongation factor): 13 of 15 genomes (TM1040_2122, EE36_02883, ISM_00090, SPO1766, OB2597_02052, RSP_0751, Jann_3406, SKA53_02001, OG2516_05778, MED193_08438, ROS217_03665, RB2654_05485, Pden_1550)
- uvrD (ATP-dependent DNA helicase II): 12 of 15 genomes (TM1040_2024, EE36_17037, ISM_13365, HNE_2938, SPO1174, RSP_2092, Jann_2777, SKA53_07341, OG2516_00125, MED193_07538, ROS217_21917, RB2654_21543)
- imuB (DNA polymerase-like protein PA0670): 8 of 15 genomes (HNE_2465, OB2597_10771, RSP_1458, Jann_1559, SKA53_09709, ROS217_11166, RB2654_16956, Pden_4290)
- dnaE2 (DNA polymerase III alpha subunit (EC 2.7.7.7)): 7 of 15 genomes (HNE_2466, OB2597_14496, Jann_1558, SKA53_09704, ROS217_05784, RB2654_12554, Pden_4291)
- imuA (Predicted RecA/RadA recombinase): 5 of 15 genomes (HNE_2464, Jann_1560, SKA53_09714, OG2516_00284, Pden_4289)
- umuD (DNA polymerase V, subunit UmuD): 2 of 15 genomes (EE36_13253, MED193_12418)
- umuC (DNA polymerase V, subunit UmuC): 2 of 15 genomes (EE36_13258, MED193_12423)
- radA (DNA repair protein RadA): 2 of 15 genomes (EE36_16347, HNE_0720)
- rmuC (DNA recombination protein RmuC): 2 of 15 genomes (OA2633_12765, HNE_0511)
- htpx (Zn-dependent protease with chaperone function): 2 of 15 genomes (RSP_0554, Pden_0694)

Biological process: SOS response
Effector: DNA damage
Regulator family: LexA
